Pathway figure: Autophagy master regulator TFEB induces clearance of toxic SERPINA1/Alpha-1-antitrypsin polymers
Paper: Autophagy master regulator TFEB induces clearance of toxic SERPINA1/α-1-antitrypsin polymers. Nunzia Pastore, et al. Autophagy. 2013 Jul 1;9(7):1094-1096. PMC3722318, F1
Automatic matches of the figure's words to Homo sapiens gene names (unchecked): IL6, SERPINA1, TFEB, NFKBIA

Caption: Figure 1. TFEB gene transfer interrupts the pathogenic vicious cycle of SERPINA1 deficiency. In livers of PiZ mice, mutant SERPINA1 accumulation activates the NFKB pathway that aggravates the burden of intracellular mutant SERPINA1. NFKB-dependent increase of IL6 and NFKB activation enhance mutant, human SERPINA1 and mouse SERPINA1 expression. TFEB gene transfer increases disposal of SERPINA1 polymer in autolysosomes by increasing lysosomal biogenesis and autophagy flux. Therefore, TFEB interrupts the positive feedback loop that results in increased NFKB activation, IL6, and SERPINA1 expression.
